N-Acetyl-beta-D-glucosaminyl-1,3-beta-D-galactosyl-1,3-(N-acetyl- beta-D-glucosaminyl-1,6)-N-acetyl-D-galactosaminyl-R (cpd03000) in ModelSEED biochemistry

formula C30H50N3O21R, charge 0, mass 789.0; SMILES *O[C@H]1O[C@H](CO[C@@H]2O[C@H](CO)[C@@H](O)[C@H](O)[C@H]2NC(C)=O)[C@H](O)[C@H](O[C@@H]2O[C@H](CO)[C@H](O)[C@H](O[C@@H]3O[C@H](CO)[C@@H](O)[C@H](O)[C@H]3NC(C)=O)[C@H]2O)[C@H]1NC(C)=O

Synonyms: N-Acetyl-beta-D-glucosaminyl-1,3-beta-D-galactosyl-1,3-(N-acetyl-beta-D-glucosaminyl-1,6)-N-acetyl-D-galactosaminyl-R

KEGG C04930

Formed in:
- UDP-N-acetylglucosamine + beta-D-Galactosyl-1,3-(N-acetyl-D-glucosaminyl-1,6)-N-acetyl-D- galactosaminyl-R <=> UDP + H+ + N-Acetyl-beta-D-glucosaminyl-1,3-beta-D-galactosyl-1,3-(N-acetyl- beta-D-glucosaminyl-1,6)-N-acetyl-D-galactosaminyl-R (rxn03171, EC 2.4.1.146)
- UDP-N-acetylglucosamine + beta-D-Galactosyl-1,3-(N-acetyl-beta-D-glucosaminyl-1,6)-N-acetyl-D- galactosaminyl-R <=> UDP + H+ + N-Acetyl-beta-D-glucosaminyl-1,3-beta-D-galactosyl-1,3-(N-acetyl- beta-D-glucosaminyl-1,6)-N-acetyl-D-galactosaminyl-R (rxn11613, EC 2.4.1.146)